Automatic matches of the figure's words to Homo sapiens gene names (unchecked): REST, EIF2AK2, LINC00689, EIF2AK3, IARS1, IRS1, IRS2, IRS4, EIF2AK1, EIF2AK4

Caption: SARS-COV-2 causes insulin resistance through multiple mechanisms. 1. COVID-19 patients have been shown to have a downregulated REST transcription factor, which has been linked to altered expression of proteins important for the insulin signalling pathway. 2. SARS-COV-2 may cause downregulation of insulin signalling pathway through activation of serine/threonine kinases via RNA fragments and cytokine storm. 3. Viral activation of immune cells causes release of IFN-gamma, which has been shown to downregulate insulin receptors on skeletal muscle cells, exacerbating insulin resistance , , , , , .
Paper: COVID-19 induced Diabetes: A novel presentation. Samruddhi Chandrashekhar Joshi, et al. Diabetes Res Clin Pract. 2022 Aug 6 ;191:110034-110034. PMC9355745, F4
Pathway figure: COVID-19 induced Diabetes: A novel presentation
